Wnt signaling regulates HCC biological behavior
Wnt Signaling in Hepatocellular Carcinoma: Biological Mechanisms and Therapeutic Opportunities. Yingying Zhu, et al. Cells. 2024 Dec;13(23). PMC11640042, F2

Wnt signaling regulates HCC biological behavior. (A) Biomolecules act on Wnt signaling pathway to regulate proliferation, invasion, and apoptosis in HCC. (B) Tumor microenvironment acts on Wnt signaling pathway to regulate HCC. (C) Wnt signaling pathway regulates stem cell properties to regulate HCC. (D) Dual role of autophagy in hepatocellular carcinoma is achieved through Wnt pathway. (E) Wnt signaling pathway plays a role in drug resistance

Candidate Homo sapiens genes, from OCR of the figure and alias matching: BEX1, EPHB2, RUNX3, ZEB1, MIR708, MIR639, TRIM36, CDK6, MIR342, SOX15, MBD2, HNRNPM, MALAT1, LINC-ROR, TRIM16, TRIM54, TCF4, NLK, SOX11, LIMA1, ABCB1, FZD10
